Reaction: Enzyme-ferrous Fe(II) heme-Tryptophan complex = Indoleamine 2,3-dioxygenase + Fe(2+) + heme b + L-tryptophan
Not balanced or not checked.
Compounds:
- Enzyme-ferrous Fe(II) heme-Tryptophan complex (MNXM1100217; sabiorkM:31160)
- Indoleamine 2,3-dioxygenase (MNXM1137497; sabiorkM:32238)
- Fe(2+) (MNXM1370983; chebi:29033), Fe, charge 2, SMILES [Fe+2]
- heme b (MNXM249; chebi:60344), C34H30FeN4O4, charge -2, SMILES C=CC1=C(C)C2=CC3=C(C=C)C(C)=C4C=C5C(C)=C(CCC(=O)[O-])C6=[N+]5[Fe-2]5(N7C(=CC1=[N+]25)C(C)=C(CCC(=O)[O-])C7=C6)N43
- L-tryptophan (MNXM741553; chebi:57912), C11H12N2O2, charge 0, SMILES [NH3+][C@@H](CC1=CNC2=C1C=CC=C2)C(=O)[O-]

The same reaction in each source database:
- SABIO-RK: L-Tryptophan + Fe2+ + Heme + Indoleamine 2,3-dioxygenase = Enzyme-ferrous Fe(II) heme-Tryptophan complex

Names: indoleamine 2,3-dioxygenase
EC numbers: 1.13.11.52 (indoleamine 2,3-dioxygenase)
Source identifiers: SABIO-RK 15994
MetaNetX MNXR195346
